Sv2b
Organism: Mus musculus
Protein name: Synaptic vesicle glycoprotein 2B

Ligands in cell-cell communication lists:
Lama1 (Laminin subunit alpha-1): listed by CellChatDB v2, OmniPath ligrecextra; LAMININ signalling; ecm-receptor; KEGG: mmu04512; stimulation
Lama2 (Laminin subunit alpha-2): listed by CellChatDB v2, OmniPath ligrecextra; LAMININ signalling; ecm-receptor; KEGG: mmu04512; stimulation
Lama4 (Laminin subunit alpha-4): listed by CellChatDB v2, OmniPath ligrecextra; LAMININ signalling; ecm-receptor; KEGG: mmu04512; stimulation
Lama5 (Laminin subunit alpha-5): listed by CellChatDB v2, OmniPath ligrecextra; LAMININ signalling; ecm-receptor; KEGG: mmu04512; stimulation
Lamb1 (Laminin subunit beta-1): listed by CellChatDB v2, OmniPath ligrecextra; LAMININ signalling; ecm-receptor; KEGG: mmu04512; stimulation
Lamb2 (Laminin subunit beta-2): listed by CellChatDB v2, OmniPath ligrecextra; LAMININ signalling; ecm-receptor; KEGG: mmu04512; stimulation
Lamb3 (Laminin subunit beta-3): listed by CellChatDB v2, OmniPath ligrecextra; LAMININ signalling; ecm-receptor; KEGG: mmu04512; stimulation
Lamc3 (Laminin subunit gamma-3): listed by CellChatDB v2, OmniPath ligrecextra; LAMININ signalling; ecm-receptor; KEGG: mmu04512; stimulation
F8VQJ3: listed by OmniPath ligrecextra; stimulation
G5E874: listed by OmniPath ligrecextra; stimulation
Lama3 (Laminin subunit alpha-3): listed by CellChatDB v2; LAMININ signalling; ecm-receptor; KEGG: mmu04512
Lamc1 (Laminin subunit gamma-1): listed by CellChatDB v2; LAMININ signalling; ecm-receptor; KEGG: mmu04512
Lamc2 (Laminin subunit gamma-2): listed by CellChatDB v2; LAMININ signalling; ecm-receptor; KEGG: mmu04512